Thiamine diphosphate biosynthesis in Solidesulfovibrio magneticus (strain ATCC 700980 / DSM 13731 / RS-1) (Desulfovibrio magneticus)

Class: Cofactor biosynthesis

Member: Thiamine thiazole synthase, gene thi4 (DMR_31420), UniProt C4XIR5, EC 2.4.2.59
  hydrogen sulfide + glycine + NAD(+) = ADP-5-ethyl-4-methylthiazole-2-carboxylate + nicotinamide + 3 H2O + H(+) [RHEA:55704]
  Cofactors: Fe(2+)
  Function: Involved in the biosynthesis of the thiazole moiety of thiamine. Catalyzes the conversion of NAD and glycine to adenosine diphosphate 5-(2-hydroxyethyl)-4-methylthiazole-2-carboxylate (ADT), an adenylated thiazole intermediate, using free sulfide as a source of sulfur.
  Evidence for the pathway: by sequence model

Sub-pathway: 4-methyl-5-(2-phosphoethyl)-thiazole from 5-(2-hydroxyethyl)-4-methylthiazole
Step 1 of 1: Hydroxyethylthiazole kinase, gene thiM (DMR_30770), UniProt C4XIJ3, EC 2.7.1.50
  5-(2-hydroxyethyl)-4-methylthiazole + ATP = 4-methyl-5-(2-phosphooxyethyl)-thiazole + ADP + H(+) [RHEA:24212]
  Cofactors: Mg(2+)
  Function: Catalyzes the phosphorylation of the hydroxyl group of 4-methyl-5-beta-hydroxyethylthiazole (THZ).
  Evidence for the pathway: by sequence model

Sub-pathway: thiamine phosphate from 4-amino-2-methyl-5-diphosphomethylpyrimidine and 4-methyl-5-(2-phosphoethyl)-thiazole
Step 1 of 1: Thiamine-phosphate synthase, gene thiE (DMR_30760), UniProt C4XIJ2, EC 2.5.1.3
  2-[(2R,5Z)-2-carboxy-4-methylthiazol-5(2H)-ylidene]ethyl phosphate + 4-amino-2-methyl-5-(diphosphooxymethyl)pyrimidine + 2 H(+) = thiamine phosphate + CO2 + diphosphate [RHEA:47844]
  2-(2-carboxy-4-methylthiazol-5-yl)ethyl phosphate + 4-amino-2-methyl-5-(diphosphooxymethyl)pyrimidine + 2 H(+) = thiamine phosphate + CO2 + diphosphate [RHEA:47848]
  4-methyl-5-(2-phosphooxyethyl)-thiazole + 4-amino-2-methyl-5-(diphosphooxymethyl)pyrimidine + H(+) = thiamine phosphate + diphosphate [RHEA:22328]
  Cofactors: Mg(2+)
  Evidence for the pathway: by sequence model
